Smallbone2013 - Yeast metabolic model with linlog rate law (BioModels BIOMD0000000471): Pantothenate and CoA biosynthesis
Organism: Saccharomyces cerevisiae S288C
2 reactions.
The model assigns no subsystems; reactions are grouped by the KEGG pathway of their KEGG reaction, so a group may be only a fragment of its pathway.

1. acetolactate synthase (r_0097)
   2 pyruvate ⇌ 2-acetyllactic acid + CO2  (cell)
   KEGG R00006

2. valine transaminase (r_1087)
   3-methyl-2-oxobutanoate + L-glutamate ⇌ 2-oxoglutarate + L-valine  (cell)
   KEGG R01214